A KEGG ortholog group

[Reactions catalysed]
* Nopaline + H2O + Acceptor <=> L-Arginine + 2-Oxoglutarate + Reduced acceptor (R12706)

[Pathways]
* Arginine and proline metabolism (map00330)
* Metabolic pathways (map01100)

Name of this ortholog: nopaline oxidase subunit A
KEGG ortholog K24952
Symbol: noxA

[Cross-references]
* COG: COG0446

[References]
* Zanker H et al. Octopine and nopaline oxidases from Ti plasmids of Agrobacterium tumefaciens: molecular analysis, relationship, and functional characterization. J Bacteriol 176:4511-7 (1994) PMID:8045881
